Category: Other;SLC;SLC34
Organism: Homo sapiens
Source: Surfaceome, subclasses

Members (3):
- SLC34A1, SLC34A2, SLC34A3